Tao
Drosophila melanogaster, iPTMnet

Note: the organism is that of the substrates

Substrates (phosphorylation sites) (1):
- hpo (hippo): T195 (UniProt); PMID 22075147
